Olfr26 (MGI:MGI:109309)
Organism: Mus musculus
Type: Gene Ontology causal activity model

Annotated activities:
- Or8d1 acts causally upstream of or within sensory perception of smell [sequence alignment: PMID 14611657]
- Or8d1 acts causally upstream of or within G protein-coupled receptor signaling pathway [sequence alignment: PMID 14611657]
- Or8d1 has olfactory receptor activity [sequence alignment: PMID 14611657]
Other statements:
- Or8d1 (located in membrane) [sequence alignment: PMID 14611657]